Reactions with no subsystem in Philaenus spumarius (part 5 of 5)
Subsystem of Ankrah2018 - The cost of metabolic interactions in symbioses between insects and bacteria with reduced genomes spittlebug symbiosis (BioModels MODEL1806250003), a genome-scale metabolic model of Philaenus spumarius. It holds 862 reactions.

660. pantetheine-phosphate adenylyltransferase (PHI_PTPATi)
   H+ + Pantetheine 4-phosphate + ATP → Diphosphate + Dephospho-CoA  (philaenus)

661. dephospho-CoA kinase (PHI_DPCOAK)
   ATP + Dephospho-CoA → H+ + ADP + CoA  (philaenus)

662. phosphopantothenate-cysteine ligase (atp) (PHI_PPNCL3)
   L-Cysteine + D-4-Phosphopantothenate + ATP → H+ + AMP + Diphosphate + N-((R)-4-Phosphopantothenoyl)-L-cysteine  (philaenus)

663. glutamate---cysteine ligase (PHI_GCL)
   L-Cysteine + L-Glutamate + ATP → H+ + Phosphate + ADP + gamma-L-Glutamyl-L-cysteine  (philaenus)

664. glutathione synthetase (PHI_GTHS)
   Glycine + ATP + gamma-L-Glutamyl-L-cysteine → H+ + Phosphate + ADP + Reduced glutathione  (philaenus)

665. Glutathione peridoxase (PHI_GTHPi)
   Hydrogen peroxide + 2 Reduced glutathione → 2 H2O + Oxidized glutathione  (philaenus)

666. Gamma glutamyltransferase (PHI_GGTA)
   H2O + Reduced glutathione → L-Glutamate + Cys-Gly  (philaenus)

667. L-alanine transaminase (PHI_ALATA_L)
   L-Glutamate + Pyruvate ⇌ L-Alanine + 2-Oxoglutarate  (philaenus)

668. ornithine transaminase (PHI_ORNTAr)
   L-Glutamate + L-Glutamate 5-semialdehyde ⇌ 2-Oxoglutarate + Ornithine  (philaenus)

669. aspartate transaminase (PHI_ASPTA)
   L-Glutamate + Oxaloacetate ⇌ L-Aspartate + 2-Oxoglutarate  (philaenus)

670. glutamate synthase (NADPH) (PHI_GLUS(nadph))
   H+ + L-Glutamine + 2-Oxoglutarate + NADPH → 2 L-Glutamate + NADP+  (philaenus)

671. glutamate 5-kinase (PHI_GLU5K)
   L-Glutamate + ATP → ADP + L-Glutamate 5-phosphate  (philaenus)

672. glutamate-5-semialdehyde dehydrogenase (PHI_G5SD)
   H+ + L-Glutamate 5-phosphate + NADPH → Phosphate + NADP+ + L-Glutamate 5-semialdehyde  (philaenus)

673. Glutamate semialdehyde conversion (PHI_GSC)
   H+ + H2O + 1-Pyrroline-5-carboxylate ⇌ L-Glutamate 5-semialdehyde  (philaenus)

674. Glutamate 5 semialdehyde dehydrogenase (PHI_G5SD2)
   2 H+ + L-Glutamate + NADH ⇌ H2O + NAD+ + L-Glutamate 5-semialdehyde  (philaenus)

675. glutamate dehydrogenase [NAD(P)+] (PHI_GDH(nadp))
   H2O + L-Glutamate + NADP+ → H+ + Ammonium + 2-Oxoglutarate + NADPH  (philaenus)

676. isocitrate dehydrogenase (NADP) (PHI_ICDHyr)
   NADP+ + Isocitrate ⇌ CO2 + 2-Oxoglutarate + NADPH  (philaenus)

677. 2-Oxogluterate dehydrogenase (PHI_AKGDH)
   NAD+ + CoA + 2-Oxoglutarate → CO2 + NADH + Succinyl-CoA  (philaenus)

678. 5-aminolevulinate synthase (PHI_ALASm)
   H+ + Glycine + Succinyl-CoA → CO2 + CoA + 5-Amino-4-oxopentanoate  (philaenus)

679. porphobilinogen synthase (PHI_PPBNGS)
   2 5-Amino-4-oxopentanoate → H+ + 2 H2O + Porphobilinogen  (philaenus)

680. porphobilinogen deaminase (PHI_PPBNGD)
   H2O + 4 Porphobilinogen ⇌ 4 Ammonium + Hydroxymethylbilane  (philaenus)

681. uroporphyrinogen-III synthase (PHI_UPP3S)
   Hydroxymethylbilane → H2O + Uroporphyrinogen III  (philaenus)

682. uroporphyrinogen decarboxylase (uroporphyrinogen III) (PHI_UPPDC1)
   4 H+ + Uroporphyrinogen III → 4 CO2 + Coproporphyrinogen III  (philaenus)

683. coproporphyrinogen oxidase (O2 required) (PHI_CPPPGO)
   2 H+ + O2 + Coproporphyrinogen III → 2 H2O + 2 CO2 + Protoporphyrinogen IX  (philaenus)

684. protoporphyrinogen oxidase (aerobic) (PHI_PPPGO)
   1.5 O2 + Protoporphyrinogen IX → 3 H2O + Protoporphyrin  (philaenus)

685. Ferrochelatase (PHI_FCLT)
   Fe2+ + Protoporphyrin → 2 H+ + Protoheme  (philaenus)

686. Heme O synthase (PHI_HEMEOS)
   H2O + Protoheme + Farnesyl diphosphate → Diphosphate + Heme O  (philaenus)

687. Heme A synthase (PHI_HEMEAS)
   H2O + Heme O → 2 H+ + Heme A  (philaenus)

688. Biomass objective function (P_GROW)
   27.3987 H2O + 0.546844 L-Alanine + 0.22672 L-Asparagine + 0.292582 L-Aspartate + 0.142524 L-Cysteine + 0.43239 L-Glutamate + 0.270784 L-Glutamine + 0.459706 Glycine + 0.42097 L-Proline + 0.512923 L-Serine + 0.183594 L-Tyrosine + 0.13081 L-Histidine + 0.105725 L-Methionine + 0.059086 L-Tryptophan + 5e-05 NAD+ + 5e-05 NADP+ + 5e-05 CoA + 5e-05 Thiamine diphosphate + 0.48187 L-Arginine + 0.277646 L-Isoleucine + 0.465464 L-Leucine + 0.458674 L-Lysine + 0.209989 L-Phenylalanine + 0.346299 L-Threonine + 0.338305 L-Valine + 5e-05 FAD + 5e-05 Riboflavin + 5e-05 Pyridoxal 5-phosphate + 5e-05 Biotin + 27.3987 ATP + 5e-05 NADPH + 5e-05 NADH + 5e-05 5,6,7,8-Tetrahydrofolate + 5e-05 Reduced glutathione + 5e-05 Heme O + 5e-05 Reduced FMN → 27.3987 H+ + 27.3987 Phosphate + 27.3987 ADP  (philaenus)

689. succinyl-CoA ligase (GDP-forming) (PHI_SUCL(gdp))
   GTP + CoA + Succinate ⇌ Phosphate + GDP + Succinyl-CoA  (philaenus)

690. succinyl-CoA ligase (ADP-forming) (PHI_SUCL(adp))
   CoA + Succinate + ATP ⇌ Phosphate + ADP + Succinyl-CoA  (philaenus)

691. glutamate dehydrogenase (PHI_GDH)
   H2O + L-Glutamate + NAD+ → H+ + Ammonium + 2-Oxoglutarate + NADH  (philaenus)

692. glutamine synthetase (PHI_GLNS)
   Ammonium + L-Glutamate + ATP → H+ + Phosphate + L-Glutamine + ADP  (philaenus)

693. asparagine synthase (glutamine-hydrolysing) (PHI_ASNS1)
   H2O + L-Aspartate + L-Glutamine + ATP → H+ + L-Asparagine + L-Glutamate + AMP + Diphosphate  (philaenus)

694. L-asparaginase (PHI_ASNN)
   H2O + L-Asparagine → Ammonium + L-Aspartate  (philaenus)

695. L-aspartate oxidase (PHI_ASPO)
   O2 + H2O + L-Aspartate → Ammonium + Oxaloacetate + Hydrogen peroxide  (philaenus)

696. phosphoenolpyruvate carboxykinase (GTP) (PHI_PPCK)
   GTP + Oxaloacetate → CO2 + Phosphoenolpyruvate + GDP  (philaenus)

697. enolase (PHI_ENO)
   D-Glycerate 2-phosphate ⇌ H2O + Phosphoenolpyruvate  (philaenus)

698. pyruvate kinase (PHI_PYK)
   H+ + ADP + Phosphoenolpyruvate ⇌ ATP + Pyruvate  (philaenus)

699. threonine ammonia-lyase (serine) (PHI_THRAL)
   Ammonium + Pyruvate → L-Serine  (philaenus)

700. glycine hydroxymethyltransferase, reversible (PHI_GHMT2r)
   L-Serine + 5,6,7,8-Tetrahydrofolate ⇌ H2O + Glycine + 5,10-Methylenetetrahydrofolate  (philaenus)

701. Glycine Cleavage System (PHI_GLYCL)
   Glycine + NAD+ + 5,6,7,8-Tetrahydrofolate ⇌ Ammonium + CO2 + NADH + 5,10-Methylenetetrahydrofolate  (philaenus)

702. methylenetetrahydrofolate dehydrogenase (NADP) (PHI_MTHFD)
   NADP+ + 5,10-Methylenetetrahydrofolate ⇌ NADPH + 5,10-Methenyltetrahydrofolate  (philaenus)

703. methenyltetrahydrofolate cyclohydrolase (PHI_MTHFC)
   H2O + 5,10-Methenyltetrahydrofolate ⇌ H+ + 10-Formyltetrahydrofolate  (philaenus)

704. 10-formyltetrahydrofolate:NADP+ oxidoreductase (PHI_FTHFO)
   H2O + NADP+ + 10-Formyltetrahydrofolate → H+ + CO2 + NADPH + 5,6,7,8-Tetrahydrofolate  (philaenus)

705. Dihydrofolate reductase (NADP+) (PHI_DHFR)
   H+ + NADPH + 7,8-Dihydrofolate ⇌ NADP+ + 5,6,7,8-Tetrahydrofolate  (philaenus)

706. Formate--tetrahydrofolate ligase (PHI_FTHFL)
   Formate + ATP + 5,6,7,8-Tetrahydrofolate → Phosphate + ADP + 10-Formyltetrahydrofolate  (philaenus)

707. phosphoribosylglycinamide formyltransferase, cytosol (PHI_FPGFT)
   10-Formyltetrahydrofolate + N1-(5-Phospho-D-ribosyl)glycinamide ⇌ H+ + 5,6,7,8-Tetrahydrofolate + N2-Formyl-N1-(5-phospho-D-ribosyl)glycinamide  (philaenus)

708. phosphoribosylformylglycinamidine synthase (PHI_PRFGS)
   H2O + L-Glutamine + ATP + N2-Formyl-N1-(5-phospho-D-ribosyl)glycinamide → H+ + Phosphate + L-Glutamate + ADP + 2-(Formamido)-N1-(5-phospho-D-ribosyl)acetamidine  (philaenus)

709. phosphoribosylformylglycinamidine cyclo-ligase (PHI_PRFGCL)
   ATP + 2-(Formamido)-N1-(5-phospho-D-ribosyl)acetamidine → 2 H+ + Phosphate + ADP + 5-amino-1-(5-phospho-D-ribosyl)imidazole  (philaenus)

710. phosphoribosylaminoimidazole carboxylase, cytosol (PHI_PRAIC)
   CO2 + 5-amino-1-(5-phospho-D-ribosyl)imidazole ⇌ H+ + 5-amino-1-(5-phospho-D-ribosyl)imidazole-4-carboxylate  (philaenus)

711. phosphoribosylaminoimidazolesuccinocarboxamide synthase, cytosol (PHI_PRAIS)
   L-Aspartate + ATP + 5-amino-1-(5-phospho-D-ribosyl)imidazole-4-carboxylate → H+ + Phosphate + ADP + (S)-2-[5-Amino-1-(5-phospho-D-ribosyl)imidazole-4-carboxamido]succinate  (philaenus)

712. 1-(5'-Phosphoribosyl)-5-amino-4-(N-succinocarboxamide)-imidazole AMP-lyase (PHI_AIAL)
   (S)-2-[5-Amino-1-(5-phospho-D-ribosyl)imidazole-4-carboxamido]succinate ⇌ Fumarate + 5-Amino-1-(5-Phospho-D-ribosyl)imidazole-4-carboxamide  (philaenus)

713. phosphoribosylaminoimidazolecarboxamide formyltransferase (PHI_FPAIF)
   10-Formyltetrahydrofolate + 5-Amino-1-(5-Phospho-D-ribosyl)imidazole-4-carboxamide ⇌ 5,6,7,8-Tetrahydrofolate + 5-Formamido-1-(5-phospho-D-ribosyl)imidazole-4-carboxamide  (philaenus)

714. IMP cyclohydrolase (PHI_ICH)
   5-Formamido-1-(5-phospho-D-ribosyl)imidazole-4-carboxamide ⇌ H2O + IMP  (philaenus)

715. IMP dehydrogenase (PHI_IMPD)
   H2O + NAD+ + IMP → H+ + NADH + Xanthosine 5-phosphate  (philaenus)

716. GMP synthase (PHI_GMPS)
   Ammonium + ATP + Xanthosine 5-phosphate → 2 H+ + AMP + Diphosphate + GMP  (philaenus)

717. Guanylate kinase (GMP:ATP) (PHI_GK1)
   ATP + GMP → ADP + GDP  (philaenus)

718. GMP synthase (glutamine-hydrolysing), cytosol (PHI_GMPS(glu))
   H2O + L-Glutamine + ATP + Xanthosine 5-phosphate → 2 H+ + L-Glutamate + AMP + Diphosphate + GMP  (philaenus)

719. phosphoserine transaminase (PHI_PSERT)
   L-Glutamate + 3-Phosphohydroxypyruvate → 2-Oxoglutarate + O-Phospho-L-serine  (philaenus)

720. phosphoserine phosphatase (L-serine) (PHI_PSP_L)
   H2O + O-Phospho-L-serine → Phosphate + L-Serine  (philaenus)

721. Cystathionine beta synthase (PHI_CYSTS)
   L-Serine + L-Homocysteine → H2O + L-Cystathionine  (philaenus)

722. dihydrofolate synthase/Folylpolyglutamate synthase (PHI_DHFS)
   L-Glutamate + ATP + Dihydropteroate → H+ + Phosphate + ADP + 7,8-Dihydrofolate  (philaenus)

723. Folate reductase (PHI_FOLR2)
   NADP+ + 7,8-Dihydrofolate → H+ + NADPH + Folate  (philaenus)

724. 5,6,7,8-Tetrahydrofolate:NADP+ oxidoreductase (PHI_THFOR2)
   2 H+ + 2 NADPH + Folate → 2 NADP+ + 5,6,7,8-Tetrahydrofolate  (philaenus)

725. Glutamyl-tRNA synthetase (PHI_GLUTRS)
   L-Glutamate + ATP + tRNA (Glu) → AMP + Diphosphate + L-Glutamyl-tRNA(Glu)  (philaenus)

726. adenylosuccinate synthase (PHI_ADSS)
   L-Aspartate + GTP + IMP → 2 H+ + Phosphate + GDP + N6-(1,2-Dicarboxyethyl)-AMP  (philaenus)

727. N6-(1,2-dicarboxyethyl)AMP AMP-lyase (fumarate-forming) (PHI_AAL(fum))
   N6-(1,2-Dicarboxyethyl)-AMP → Fumarate + AMP  (philaenus)

728. fumarase (PHI_FUM)
   H2O + Fumarate ⇌ L-Malate  (philaenus)

729. Malate dehydrogenase (PHI_MDH)
   L-Malate + NAD+ ⇌ H+ + Oxaloacetate + NADH  (philaenus)

730. Pyruvate carboxylase (PHI_PCr)
   Bicarbonate + ATP + Pyruvate ⇌ H+ + Phosphate + ADP + Oxaloacetate  (philaenus)

731. citrate synthase (PHI_CS)
   H2O + Oxaloacetate + Acetyl-CoA → H+ + CoA + Citrate  (philaenus)

732. aconitase (half-reaction A, Citrate hydro-lyase) (PHI_ACONTa)
   Citrate ⇌ H2O + cis-Aconitate  (philaenus)

733. aconitase (half-reaction B, Isocitrate hydro-lyase) (PHI_ACONTb)
   H2O + cis-Aconitate ⇌ Isocitrate  (philaenus)

734. isocitrate dehydrogenase (NAD) (PHI_ICDH)
   NAD+ + Isocitrate → CO2 + 2-Oxoglutarate + NADH  (philaenus)

735. thymidylate synthase (PHI_TMDS)
   5,10-Methylenetetrahydrofolate + dUMP → 7,8-Dihydrofolate + dTMP  (philaenus)

736. dTMP kinase (PHI_DTMPK)
   ATP + dTMP ⇌ ADP + dTDP  (philaenus)

737. Nucleoside-diphosphate kinase (ATP:dTDP) (PHI_NDPK4)
   ATP + dTDP → dTTP + ADP  (philaenus)

738. phosphoribosylamine---glycine ligase (PHI_PPRGL)
   Glycine + ATP + 5-Phospho-beta-D-ribosylamine → H+ + Phosphate + ADP + N1-(5-Phospho-D-ribosyl)glycinamide  (philaenus)

739. pyruvate dehydrogenase (PHI_PDH)
   NAD+ + CoA + Pyruvate → CO2 + NADH + Acetyl-CoA  (philaenus)

740. acetyl-CoA C-acetyltransferase (PHI_ACACT1r)
   2 Acetyl-CoA ⇌ CoA + Acetoacetyl-CoA  (philaenus)

741. hydroxymethylglutaryl-coa synthase (PHI_HMGCOAS)
   H2O + Acetyl-CoA + Acetoacetyl-CoA ⇌ H+ + CoA + Hydroxymethylglutaryl-CoA  (philaenus)

742. Hydroxymethylglutaryl CoA reductase (ir) (PHI_HMGCOARx)
   2 H+ + 2 NADPH + Hydroxymethylglutaryl-CoA → 2 NADP+ + CoA + R-Mevalonate  (philaenus)

743. mevalonate kinase (atp) (PHI_MEVK1x)
   ATP + R-Mevalonate → H+ + ADP + R-5-Phosphomevalonate  (philaenus)

744. Phosphomevalonate kinase (PHI_PMEVK)
   ATP + R-5-Phosphomevalonate ⇌ ADP + R-5-Diphosphomevalonate  (philaenus)

745. diphosphomevalonate decarboxylase (PHI_DPMVDx)
   ATP + R-5-Diphosphomevalonate → CO2 + Phosphate + ADP + Isopentenyl diphosphate  (philaenus)

746. geranyl pyrophosphate synthase (PHI_GPPS)
   Isopentenyl diphosphate + Dimethylallyl diphosphate → Diphosphate + Geranyl diphosphate  (philaenus)

747. farnesyl pyrophosphate synthase (PHI_FPPS)
   Isopentenyl diphosphate + Geranyl diphosphate → Diphosphate + Farnesyl diphosphate  (philaenus)

748. isopentenyl-diphosphate D-isomerase (PHI_IPDDI)
   Isopentenyl diphosphate ⇌ Dimethylallyl diphosphate  (philaenus)

749. phosphoenolpyruvate synthase (PHI_PPS)
   H2O + ATP + Pyruvate → 2 H+ + Phosphate + Phosphoenolpyruvate + AMP  (philaenus)

750. pyruvate kinase 3 (PHI_PYK3)
   H+ + Phosphoenolpyruvate + GDP ⇌ GTP + Pyruvate  (philaenus)

751. DGTP:pyruvate 2-O-phosphotransferase (PHI_AGPOP)
   H+ + Phosphoenolpyruvate + dGDP ⇌ dGTP + Pyruvate  (philaenus)

752. Nucleoside triphosphate pyrophosphorylase (dgtp) (PHI_NTPP1)
   H2O + dGTP → H+ + Diphosphate + dGMP  (philaenus)

753. Deoxyguanylate kinase (dGMP:ATP) (PHI_DGK1)
   ATP + dGMP → ADP + dGDP  (philaenus)

754. Nucleoside-diphosphate kinase (ATP:dGDP) (PHI_NDPK5)
   ATP + dGDP → dGTP + ADP  (philaenus)

755. DATP:pyruvate 2-O-phosphotransferase (PHI_DAPOP)
   H+ + Phosphoenolpyruvate + dADP ⇌ dATP + Pyruvate  (philaenus)

756. Aspartate 1-decarboxylase (PHI_ASP1DC)
   H+ + L-Aspartate → CO2 + beta-Alanine  (philaenus)

757. Aspartate carbamoyltransferase (PHI_ASPCT)
   L-Aspartate + Carbamoyl phosphate → H+ + Phosphate + N-Carbamoyl-L-aspartate  (philaenus)

758. dihydroorotase (PHI_DHORTS)
   H+ + N-Carbamoyl-L-aspartate ⇌ H2O + (S)-Dihydroorotate  (philaenus)

759. dihydoorotic acid dehydrogenase (quinone9) (PHI_DHORD2)
   Ubiquinone-9 + (S)-Dihydroorotate → Ubiquinol-9 + Orotate  (philaenus)

760. Orotate phosphoribosyltransferase (PHI_ORPT)
   5-Phospho-alpha-D-ribose 1-diphosphate + Orotate ⇌ Diphosphate + Orotidine 5-phosphate  (philaenus)

761. orotidine-5'-phosphate decarboxylase (PHI_ORPDC)
   H+ + Orotidine 5-phosphate → CO2 + UMP  (philaenus)

762. UMP kinase (PHI_UMPK)
   ATP + UMP ⇌ ADP + UDP  (philaenus)

763. carbamoyl-phosphate synthase (glutamine-hydrolysing) (PHI_CBPS)
   H2O + L-Glutamine + Bicarbonate + 2 ATP → 2 H+ + Phosphate + L-Glutamate + 2 ADP + Carbamoyl phosphate  (philaenus)

764. deamido-NAD+:L-glutamine amido-ligase (AMP-forming) (PHI_DNGAL)
   H2O + L-Glutamine + ATP + Deamino-NAD+ → H+ + L-Glutamate + NAD+ + AMP + Diphosphate  (philaenus)

765. 5-phosphoribosylamine:diphosphate phospho-alpha-D-ribosyltransferase (glutamate-amidating) (PHI_PRDPAR)
   H2O + L-Glutamine + 5-Phospho-alpha-D-ribose 1-diphosphate → L-Glutamate + Diphosphate + 5-Phospho-beta-D-ribosylamine  (philaenus)

766. CTP synthase (glutamine) (PHI_CTPS2)
   H2O + L-Glutamine + UTP + ATP → 2 H+ + Phosphate + L-Glutamate + CTP + ADP  (philaenus)

767. Nucleoside-diphosphate kinase (ATP:CDP) (PHI_NDPK3)
   ATP + CDP ⇌ CTP + ADP  (philaenus)

768. Ornithine Decarboxylase (PHI_ORNDC)
   H+ + Ornithine → CO2 + Putrescine  (philaenus)

769. ISC Cysteine desulfuration (PHI_ICYSDS)
   L-Cysteine + IscS sulfur acceptor protein → L-Alanine + IscS with bound sulfur  (philaenus)

770. ISC [2Fe-2S] Synthesis (PHI_I2FE2SS)
   2 Fe2+ + FADH2 + 2 IscS with bound sulfur + IscU scaffold protein → 6 H+ + FAD + 2 IscS sulfur acceptor protein + IscU with bound [2Fe-2S] cluster  (philaenus)

771. ISC [2Fe-2S] Synthesis II (PHI_I2FE2SS2)
   2 Fe2+ + FADH2 + 2 IscS with bound sulfur + IscU with bound [2Fe-2S] cluster → 6 H+ + FAD + 2 IscS sulfur acceptor protein + IscU with two bound [2Fe-2S] clusters  (philaenus)

772. ISC [4Fe-4S] Reduction (PHI_I4FE4SR)
   2 H+ + FADH2 + IscU with two bound [2Fe-2S] clusters → FAD + IscU with bound [4Fe-4S] cluster  (philaenus)

773. ISC [4Fe-4S] Transfer (PHI_I4FE4ST)
   4 H+ + IscU with bound [4Fe-4S] cluster → IscU scaffold protein + [4Fe-4S] iron-sulfur cluster  (philaenus)

774. ISC [2Fe-2S] regeneration (PHI_I2FE2SR)
   IscS with bound sulfur + IscU scaffold protein + [2Fe-1S] desulfurated iron-sulfur cluster → 4 H+ + IscS sulfur acceptor protein + IscU with bound [2Fe-2S] cluster  (philaenus)

775. ISC [2Fe-2S] Transfer (PHI_I2FE2ST)
   4 H+ + IscU with bound [2Fe-2S] cluster → IscU scaffold protein + [2Fe-2S] iron-sulfur cluster  (philaenus)

776. Pyridoxamine:oxygen oxidoreductase (deaminating) (PHI_PYDXO)
   O2 + H2O + Pyridoxamine ⇌ Ammonium + Hydrogen peroxide + Pyridoxal  (philaenus)

777. Pyridoxine:oxygen oxidoreductase (deaminating) (PHI_PYDXNO)
   O2 + Pyridoxine ⇌ Hydrogen peroxide + Pyridoxal  (philaenus)

778. pyridoxal kinase (PHI_PYDXK)
   ATP + Pyridoxal → H+ + ADP + Pyridoxal 5-phosphate  (philaenus)

779. ATP:pyridoxal 5'-phosphotransferase (PHI_PYDAMK)
   ATP + Pyridoxamine → H+ + ADP + Pyridoxamine 5-phosphate  (philaenus)

780. pyridoxamine 5'-phosphate oxidase (PHI_PYAM5PO)
   O2 + H2O + Pyridoxamine 5-phosphate → Ammonium + Pyridoxal 5-phosphate + Hydrogen peroxide  (philaenus)

781. ATP:pyridoxine 5'-phosphotransferase (PHI_PYDXNK)
   ATP + Pyridoxine → H+ + ADP + Pyridoxine 5-phosphate  (philaenus)

782. pyridoxine 5'-phosphate oxidase (PHI_PDX5POi)
   O2 + Pyridoxine 5-phosphate → Pyridoxal 5-phosphate + Hydrogen peroxide  (philaenus)

783. GTP cyclohydrolase I (PHI_GTPCI)
   H2O + GTP → H+ + Formate + 2-Amino-4-hydroxy-6-(erythro-1,2,3-trihydroxypropyl)dihydropteridine triphosphate  (philaenus)

784. Alkaline phosphatase Dihydroneopterin (PHI_AKP1)
   3 H2O + 2-Amino-4-hydroxy-6-(erythro-1,2,3-trihydroxypropyl)dihydropteridine triphosphate ⇌ 2 H+ + 3 Phosphate + Dihydroneopterin  (philaenus)

785. 6-pyruvoyltetrahydropterin synthase (PHI_PTHPS)
   2-Amino-4-hydroxy-6-(erythro-1,2,3-trihydroxypropyl)dihydropteridine triphosphate → Inorganic triphosphate + 6-Pyruvoyltetrahydropterin  (philaenus)

786. sepiapterin reductase (PHI_SPR)
   2 H+ + 2 NADPH + 6-Pyruvoyltetrahydropterin → 2 NADP+ + Tetrahydrobiopterin  (philaenus)

787. L-Phenylalanine,tetrahydrobiopterin:oxygen oxidoreductase (4-hydroxylating) (PHI_PHETHPTOX)
   O2 + L-Phenylalanine + Tetrahydrobiopterin → H2O + L-Tyrosine + 6,7-Dihydrobiopterin  (philaenus)

788. 5,6,7,8-tetrahydrobiopterin:NAD+ oxidoreductase (PHI_THBIO1)
   NAD+ + Tetrahydrobiopterin → H+ + 6,7-Dihydrobiopterin + NADH  (philaenus)

789. 5,6,7,8-tetrahydrobiopterin:NADP+ oxidoreductase (PHI_THBIO2)
   NADP+ + Tetrahydrobiopterin → H+ + 6,7-Dihydrobiopterin + NADPH  (philaenus)

790. pantothenate kinase (PHI_PNTK)
   (R)-Pantothenate + ATP → H+ + ADP + D-4-Phosphopantothenate  (philaenus)

791. riboflavin kinase (PHI_RBFK)
   Riboflavin + ATP → H+ + ADP + FMN  (philaenus)

792. FMN adenylyltransferase (PHI_FMNAT)
   H+ + ATP + FMN → FAD + Diphosphate  (philaenus)

793. FMN reductase (PHI_FMNRx2)
   H+ + NADPH + FMN → NADP+ + Reduced FMN  (philaenus)

794. nicotinamide ribonucleotide phosphohydrolase (PHI_NARP)
   H2O + Nicotinamide D-ribonucleotide → Phosphate + N-Ribosylnicotinamide  (philaenus)

795. nicotinamide-nucleotide adenylyltransferase (PHI_NMNAT)
   H+ + ATP + Nicotinamide D-ribonucleotide ⇌ NAD+ + Diphosphate  (philaenus)

796. NAD kinase (PHI_NADK)
   NAD+ + ATP → H+ + ADP + NADP+  (philaenus)

797. NADPH:NAD+ oxidoreductase (PHI_NNOR)
   NAD+ + NADPH ⇌ NADP+ + NADH  (philaenus)

798. FAD reductase (PHI_FADRx2)
   H+ + FAD + NADPH ⇌ FADH2 + NADP+  (philaenus)

799. FAD reductase (PHI_FADRx)
   H+ + FAD + NADH → FADH2 + NAD+  (philaenus)

800. Fe(III) reduction (PHI_FE3Ri)
   FADH2 + 2 Fe3+ → 2 H+ + 2 Fe2+ + FAD  (philaenus)

801. flavin reductase (NAD) (PHI_FLVRx)
   H+ + Riboflavin + NADH → NAD+ + Reduced riboflavin  (philaenus)

802. flavin reductase (PHI_FLVR)
   H+ + Riboflavin + NADPH → NADP+ + Reduced riboflavin  (philaenus)

803. Glucokinase/hexokinase (PHI_GLUK)
   D-Glucose + ATP → H+ + ADP + D-Glucose 6-phosphate  (philaenus)

804. phosphoglucomutase (PHI_PGMT)
   D-Glucose 6-phosphate ⇌ D-Glucose 1-phosphate  (philaenus)

805. glucose-6-phosphate isomerase (PHI_PGI)
   D-Glucose 6-phosphate ⇌ D-Fructose 6-phosphate  (philaenus)

806. phosphofructokinase (PHI_PFK)
   D-Fructose 6-phosphate + ATP → H+ + ADP + D-Fructose 1,6-bisphosphate  (philaenus)

807. fructose-bisphosphatase (PHI_FBP)
   H2O + D-Fructose 1,6-bisphosphate → Phosphate + D-Fructose 6-phosphate  (philaenus)

808. transaldolase (PHI_TALA)
   Glyceraldehyde 3-phosphate + Sedoheptulose 7-phosphate ⇌ D-Fructose 6-phosphate + D-Erythrose 4-phosphate  (philaenus)

809. transketolase (PHI_TKT2)
   D-Xylulose 5-phosphate + D-Erythrose 4-phosphate ⇌ D-Fructose 6-phosphate + Glyceraldehyde 3-phosphate  (philaenus)

810. fructose-bisphosphate aldolase (PHI_FBA)
   D-Fructose 1,6-bisphosphate ⇌ Dihydroxyacetone phosphate + Glyceraldehyde 3-phosphate  (philaenus)

811. triose-phosphate isomerase (PHI_TPI)
   Dihydroxyacetone phosphate ⇌ Glyceraldehyde 3-phosphate  (philaenus)

812. glyceraldehyde-3-phosphate dehydrogenase (PHI_GAPD)
   Phosphate + NAD+ + Glyceraldehyde 3-phosphate ⇌ H+ + 3-Phospho-D-glyceroyl phosphate + NADH  (philaenus)

813. phosphoglycerate kinase (PHI_PGK)
   ADP + 3-Phospho-D-glyceroyl phosphate ⇌ ATP + 3-Phospho-D-glycerate  (philaenus)

814. phosphoglycerate dehydrogenase (PHI_PGCD)
   NAD+ + 3-Phospho-D-glycerate → H+ + NADH + 3-Phosphohydroxypyruvate  (philaenus)

815. phosphoglycerate mutase (PHI_PGM)
   3-Phospho-D-glycerate ⇌ D-Glycerate 2-phosphate  (philaenus)

816. transketolase (PHI_TKT1)
   D-Xylulose 5-phosphate + alpha-D-Ribose 5-phosphate ⇌ Glyceraldehyde 3-phosphate + Sedoheptulose 7-phosphate  (philaenus)

817. glucose-6-phosphate-1-dehydrogenase (PHI_G6PADH)
   NADP+ + D-Glucose 6-phosphate → H+ + 6-phospho-D-glucono-1,5-lactone + NADPH  (philaenus)

818. 6-phosphogluconolactonase (PHI_PGL)
   H2O + 6-phospho-D-glucono-1,5-lactone → H+ + 6-Phospho-D-gluconate  (philaenus)

819. phosphogluconate dehydrogenase (PHI_GND)
   NADP+ + 6-Phospho-D-gluconate → CO2 + NADPH + D-Ribulose 5-phosphate  (philaenus)

820. ribulose 5-phosphate 3-epimerase (PHI_RPE)
   D-Ribulose 5-phosphate ⇌ D-Xylulose 5-phosphate  (philaenus)

821. ribose-5-phosphate isomerase (PHI_RPI)
   D-Ribulose 5-phosphate ⇌ alpha-D-Ribose 5-phosphate  (philaenus)

822. ribose-phosphate diphosphokinase (PHI_R5PDP)
   ATP + alpha-D-Ribose 5-phosphate → H+ + 5-Phospho-alpha-D-ribose 1-diphosphate + AMP  (philaenus)

823. Nicotinate phosphoribosyltransferase (PHI_NCTPPRT)
   H2O + 5-Phospho-alpha-D-ribose 1-diphosphate + ATP + Nicotinate ⇌ Phosphate + ADP + Diphosphate + Nicotinate D-ribonucleotide  (philaenus)

824. nicotinate D-ribonucleotide phosphohydrolase (PHI_NRPH)
   H2O + Nicotinate D-ribonucleotide → Phosphate + Nicotinate D-ribonucleoside  (philaenus)

825. ATP:nicotinamide-nucleotide adenylyltransferase (PHI_ANNA)
   H+ + Nicotinate D-ribonucleotide + ATP ⇌ Diphosphate + Deamino-NAD+  (philaenus)

826. adenine phosphoribosyltransferase (PHI_ADPT)
   5-Phospho-alpha-D-ribose 1-diphosphate + Adenine → AMP + Diphosphate  (philaenus)

827. phosphopentomutase (PHI_PPM)
   alpha-D-Ribose 1-phosphate ⇌ alpha-D-Ribose 5-phosphate  (philaenus)

828. Acetyl-CoA synthetase (PHI_ACS)
   CoA + Acetate + ATP → AMP + Diphosphate + Acetyl-CoA  (philaenus)

829. succinate dehydrogenase (irreversible) (PHI_SUCDi)
   Succinate + Ubiquinone-9 → Fumarate + Ubiquinol-9  (philaenus)

830. NADH dehydrogenase (ubiquinone-9 ) Complex I (PHI_NADHOR)
   H+ + NADH + Ubiquinone-9 → NAD+ + Ubiquinol-9  (philaenus)

831. inorganic diphosphatase (PHI_PPA)
   H2O + Diphosphate → H+ + 2 Phosphate  (philaenus)

832. ATP:AMP phosphotransferase (PHI_ATAM)
   AMP + ATP → 2 ADP  (philaenus)

833. ATP:dAMP phosphotransferase (PHI_ATDAM)
   ATP + dAMP ⇌ ADP + dADP  (philaenus)

834. Nucleoside-diphosphate kinase (ATP:dADP) (PHI_NDPK8)
   ATP + dADP → dATP + ADP  (philaenus)

835. Nucleoside-diphosphate kinase (ATP:GDP) (PHI_NDPK1)
   ATP + GDP → GTP + ADP  (philaenus)

836. Adenosine monophosphate deaminase (PHI_AMPDA)
   H+ + H2O + AMP → Ammonium + IMP  (philaenus)

837. Nucleoside diphosphatase GDP (PHI_NDP3)
   H2O + GDP → H+ + Phosphate + GMP  (philaenus)

838. Cytidylate kinase (CMP) (PHI_CYTK1)
   ATP + CMP → ADP + CDP  (philaenus)

839. Ribonucleoside-diphosphate reductase (CDP) (PHI_RNDR3)
   H2O + Oxidized thioredoxin + dCDP ⇌ Reduced thioredoxin + CDP  (philaenus)

840. Ribonucleoside-diphosphate reductase (GDP) (PHI_RNDR2)
   GDP + Reduced thioredoxin → H2O + dGDP + Oxidized thioredoxin  (philaenus)

841. Ribonucleoside-diphosphate reductase (UDP) (PHI_RNDR4)
   H2O + Oxidized thioredoxin + dUDP ⇌ Reduced thioredoxin + UDP  (philaenus)

842. Ribonucleoside-diphosphate reductase (ADP) (PHI_RNDR1)
   ADP + Reduced thioredoxin → H2O + dADP + Oxidized thioredoxin  (philaenus)

843. Thioredoxin reductase (NADPH) (PHI_TRDR)
   H+ + NADPH + Oxidized thioredoxin → NADP+ + Reduced thioredoxin  (philaenus)

844. Cytidylate kinase (dCMP) (PHI_CYTK2)
   ATP + dCMP → ADP + dCDP  (philaenus)

845. Nucleoside-diphosphate kinase (ATP:dCDP) (PHI_NDPK7)
   ATP + dCDP → dCTP + ADP  (philaenus)

846. Nucleoside-diphosphate kinase (ATP:UDP) (PHI_NDPK2)
   ATP + UDP → UTP + ADP  (philaenus)

847. CTP synthase NH3 (PHI_CTPS1)
   Ammonium + UTP + ATP → 2 H+ + Phosphate + CTP + ADP  (philaenus)

848. dCMP aminohydrolase (PHI_DCMAH)
   H+ + H2O + dCMP → Ammonium + dUMP  (philaenus)

849. Uridylate kinase (dUMP) (PHI_URIDK2r)
   ATP + dUMP ⇌ ADP + dUDP  (philaenus)

850. Nucleoside-diphosphate kinase (ATP:dUDP) (PHI_NDPK6)
   ATP + dUDP ⇌ ADP + dUTP  (philaenus)

851. dUTP nucleotidohydrolase (PHI_DUTNH)
   H2O + dUTP ⇌ H+ + Diphosphate + dUMP  (philaenus)

852. Nucleoside diphosphatase UDP (PHI_NDP7)
   H2O + UDP → H+ + Phosphate + UMP  (philaenus)

853. Nucleoside triphosphate pyrophosphorylase (gtp) (PHI_NTPP2)
   H2O + GTP → H+ + Diphosphate + GMP  (philaenus)

854. catalase (PHI_CAT)
   2 Hydrogen peroxide ⇌ O2 + 2 H2O  (philaenus)

855. HCO3 equilibration reaction (PHI_HCO3E)
   H2O + CO2 ⇌ H+ + Bicarbonate  (philaenus)

856. methionine adenosyltransferase (PHI_METAT)
   H2O + L-Methionine + ATP → Phosphate + S-Adenosyl-L-methionine + Diphosphate  (philaenus)

857. homocysteine S-methyltransferase (PHI_HCYSMT)
   S-Adenosyl-L-methionine + L-Homocysteine → H+ + L-Methionine + S-Adenosyl-L-homocysteine  (philaenus)

858. adenosylhomocysteinase (PHI_AHCi)
   H2O + S-Adenosyl-L-homocysteine → L-Homocysteine + Adenosine  (philaenus)

859. adenosine kinase (PHI_ADNK)
   ATP + Adenosine ⇌ H+ + ADP + AMP  (philaenus)

860. 1-pyrroline-5-carboxylate dehydrogenase (PHI_P5CDr)
   2 H2O + NAD+ + 1-Pyrroline-5-carboxylate → H+ + L-Glutamate + NADH  (philaenus)

861. pyrroline-5-carboxylate reductase (nadh) (PHI_P5CR2)
   2 H+ + 1-Pyrroline-5-carboxylate + NADH ⇌ L-Proline + NAD+  (philaenus)

862. Proline dehydrogenase (PHI_PROD2)
   L-Proline + FAD → H+ + FADH2 + 1-Pyrroline-5-carboxylate  (philaenus)